Pathway figure: is a pictorial representation of the intracellular insulin signaling pathway
Paper: Molecular Mechanisms of Insulin Resistance in Chronic Kidney Disease. Sandhya S. Thomas, et al. Kidney Int. 2015 Dec;88(6):1233-1239. PMC4675674, Figure 1
Automatic matches of the figure's words to Homo sapiens gene names (unchecked): AKT2, SLC2A4, PIK3CB, AKT1, PIK3CG, PIK3CA, IRS1, AKT3, PIK3CD, PIK3R5, PIK3R4, PIK3R6, PIK3R3

Caption: is a pictorial representation of the intracellular insulin signaling pathway. When insulin binds to its receptor, the insulin receptor auto-phosphorylates tyrosines in the receptor. Subsequently, kinase activities phosphorylate IRS-1, PI3K and Akt which change metabolic processes including glucose uptake and lipid and protein metabolism. Interruption of this signaling pathway causes insulin resistance with impairment of insulin-stimulated metabolic functions. The insulin signaling pathway can be interrupted by chronic kidney disease inducing inflammation, excess angiotensin II, metabolic acidosis and several uremic toxins leading to defective metabolism of glucose and lipids plus reduced protein synthesis and increased protein degradation causing loss of muscle mass.
